Deciphering the Molecular Landscape of Cutaneous Squamous Cell Carcinoma for Better Diagnosis and Treatment
Deciphering the Molecular Landscape of Cutaneous Squamous Cell Carcinoma for Better Diagnosis and Treatment. Andreea D. Lazar, et al. J Clin Med. 2020 Jul;9(7):2228. PMC7408826, F2

Molecular alterations that drive cutaneous squamous cell carcinoma (cSCC) proliferation, survival and metastasis through aberrant signaling (highlighted in pink): (A) alterations in KNSTRN expression promote abnormal chromosome segregation during mitosis; (B) CDKN2A encodes for cell-cycle regulatory proteins p16INK4A and p14ARF, involved in retinoblastoma (RB) and p53 pathways. loss of heterozygosity (LOH), mutations or deletions of CDKN2A leads to functional loss of: (i) p16INK4A, which allows phosphorylation of RB by CDK4-Cyclin D complex and release of E2F transcription factors, that can then transcribe S phase promoting genes; (ii) p14ARF, which allows MDM-2 to bind p53 and inhibit apoptosis; (C) activating mutations in EGFR, RAS and RAF or inactivation of negative regulator RASA1 promotes cell proliferation and survival through constitutive activation of MAPK pathway; (D) proposed model for RIPK4 action in skin carcinogenesis that depicts the phosphorylation of PKP1 by RIPK4, which promotes binding to scaffold protein SHOC2 and blocking of RAS/MAPK signaling. In the absence of functional RIPK4, the complex cannot assemble and the signaling pathway remains active, thus facilitating cSCC development; (E) the inactive precursor is cleaved in the Golgi by a furin-like convertase (S1 cleavage) and translocated into the cell membrane, where binding of a NOTCH ligand (Delta, Jagged) to the receptor induces the second cleavage (S2) by a member of the disintegrin and metalloproteinases (ADAM) family. This results in the formation of a membrane-tethered NOTCH truncated fragment, which is further cleaved (S3) by a presenilin-dependent γ-secretase complex, generating the NOTCH intracellular domain (NICD). The active form of the NOTCH receptor (NICD) can now enter into the nucleus, where it exerts its transcriptional activity. Inactivation of NOTCH 1/2 favors cSCC progression, however, the specific functional significance of this mutation has yet to be described; (F) the molecular mechanisms that contribute to tumor development in the context of FAT1 functional loss are poorly understood in cSCC, however, a model proposed for HNSCC suggests FAT1 acts as a scaffold for Hippo kinases, favoring the activation of the complex and the phosphorylation of YAP, which is sequestered in the cytoplasm or degraded. Absence of FAT1 dismantles the Hippo core complex leading to YAP dephosphorylation and its translocation to the nucleus, where it interacts with TEAD to induce the expression of genes promoting tumor progression (created in BioRender.com).

Automatic matches of the figure's words to Homo sapiens gene names (unchecked): KNSTRN, EGFR, FAT1, NOTCH2, NOTCH1, GRB2, RIPK4, CDKN2A, MST1, PKP1, LATS1, LATS2, RASA1, CDK4, MDM2, MYC
Automatic matches of the figure's words to Mus musculus gene names (unchecked): Knstrn, Egfr, Fat1, Notch2, Notch1, Grb2, Ripk4, Cdkn2a, Mst1, ras, Pkp1, Lats1, Lats2, Lat, Rasa1, Cdk4, Myc
